KIF18A (kinesin family member 18A)
Signalling relations curated in SPIKE. Organism: Homo sapiens.

Interacts with: PPP1CA (Y2H) [PMID 15231748]; NFKBIB (Y2H) [PMID 17145710]